Automatic matches of the figure's words to Homo sapiens gene names (unchecked): CTNNB1, MYF5, MYOG, PAX3, MEOX1

Caption: Schematic presentation of the molecular mechanisms of myogenic differentiation. RA directs myogenic differentiation through the regulation of Pax3 and Myf5 gene expression, whereas bexarotene (BEX) enhances the commitment of skeletal muscle lineage through the Meox1 and Pax3 pathways. The histone acetyltransferase p300 is directly involved in the regulation of myogenic differentiation through histone acetylation at the Pax3, Myf5, and MyoD gene loci. Solid arrows indicate identified regulatory pathways, whereas a dashed arrow suggests a potential regulatory pathway.
Paper: Enhancing myogenic differentiation of pluripotent stem cells with small molecule inducers. Jihong Chen, et al. Cell Biosci. 2013;3:40-40. PMC3953345, F2
Pathway figure: Schematic presentation of the molecular mechanisms of myogenic differentiation
